Text mining of the figure suggests these Homo sapiens genes: APC, LCK, FYN, ZAP70, LAT, CD28
Text mining of the figure suggests these Mus musculus genes: Apc, Lck, Fyn, Zap70, Lat, Cd28

Caption: PD-1 suppresses T-cell activation by inhibiting several kinase pathways. T-cell activation occurs when the TCR binds the antigen (Ag) presented by MHC II. This first signal results in ZAP70, Lck, and Fyn recruitment to the CD3-ζ chain proximal to the TCR. The first signal promotes the ERK/MAPK and PKC-θ activation. The second signal occurs when CD28 binds to B7-1/2 and results in PI3K recruitment and downstream AKT pathway activation. PD-1 intrinsically suppresses T-cell activation. Upon interaction with PD-L1/2 the ITSM domain of PD-1 recruits SHP-1/2. Activated SHP-1/2 inhibit ZAP70 and PKC-θ phosphorylation. The ITIM domain of PD-1 is also phosphorylated and recruits SHP-1. This activated SHP-1 inhibits PI3K phosphorylation resulting in suppression of the AKT pathway. These mechanisms of PD-1 induced suppression results in reduced cytokine production, metabolic activity, proliferation, and B-cell lymphoma-extra large (Bcl-XL) mediated survival.
Paper: The Neonatal Innate Immune Response to Sepsis: Checkpoint Proteins as Novel Mediators of This Response and as Possible Therapeutic/Diagnostic Levers. Emily Hensler, et al. Front Immunol. 2022;13:940930. PMC9289477, F1
Pathway figure: Neonatal Innate Immune Response to Sepsis: Checkpoint Proteins as Novel Mediators of This Response and as Possible Therapeutic/Diagnostic Levers
